Flucindole (USAN/INN)
KEGG drug D02658

## Properties
* Formula: C14H16F2N2
* Exact mass: 250.1282
* Mol weight: 250.29

## Efficacy
* Antipsychotic

## Cross-references
* CAS: 40594-09-0
* PubChem: 17396827
* LigandBox: D02658
* J-GLOBAL: J16.531J
